CRX (Homo sapiens): relations recorded in Comparative Toxicogenomics Database
Pathway Commons computed the links between genes from records about chemicals. Many just mean that two genes share a chemical or a treatment in the cited papers.

CRX is affected by 3,3',5,5'-tetrabromobisphenol A [PMID 33476716, 36126549]; Aflatoxin B2 alpha [PMID 30157460]; CGP 52608 [PMID 28238834]; Resveratrol [PMID 23557933]; aflatoxin B1 [PMID 30157460]; benzo[a]pyrene [PMID 27901495, 30157460]; benzo[e]pyrene [PMID 30157460]; bisphenol A [PMID 30951980, 36126549]; formaldehyde [PMID 27905399]; methapyrilene [PMID 30157460]; propanal [PMID 26079696].
CRX is in a complex with RORA.